naphthyl sulfate
Rattus norvegicus, Comparative Toxicogenomics Database, MeSH C029092

Interactions in context:
- naphthyl sulfate inhibits the reaction [SLC22A9 protein affects the transport of estrone sulfate] (PMID 18441515)
